MNXR201474: exo-acting protein-alpha-N-acetylgalactosaminidase

Reaction: a 3-O-[N-acetyl-alpha-D-galactosaminyl]-L-seryl-[protein] (MNXM1090564) + H2O (WATER) = L-seryl-[protein] (MNXM1091328) + N-acetyl-D-galactosamine (MNXM1105933)
Not balanced or not checked.
EC numbers: 3.2.1.217 (exo-acting protein-alpha-N-acetylgalactosaminidase)

The same reaction in each source database:
- Rhea 70555: a 3-O-[N-acetyl-alpha-D-galactosaminyl]-L-seryl-[protein] + H2O = N-acetyl-D-galactosamine + L-seryl-[protein]
